Reaction: S-adenosyl-L-homocysteine + H(+) + an N2-dimethylguanine10 in tRNA = an N2-methylguanine26 in tRNA + S-adenosyl-L-methionine
Mass and charge balanced.
Compounds:
- S-adenosyl-L-homocysteine (MNXM1102167; chebi:57856), C14H20N6O5S, charge 0, SMILES NC1=NC=NC2=C1N=CN2[C@@H]1O[C@H](CSCC[C@H]([NH3+])C(=O)[O-])[C@@H](O)[C@H]1O
- H(+) (MNXM1; mnx:PROTON), H, charge 1, SMILES [H+]
- an N2-dimethylguanine10 in tRNA (MNXM728037; metacycM:tRNA-Containing-N2-dimethylguanine-10), C12H15N5O11P2*2, charge -2, SMILES [*]OP(=O)([O-])OC[C@H]1O[C@@H](N2C=NC3=C2N=C(N(C)C)NC3=O)[C@H](O)[C@@H]1OP(=O)([O-])O[*]
- an N2-methylguanine26 in tRNA (MNXM13181; metacycM:tRNA-Containing-N2-Methylguanine-26), C11H13N5O11P2*2, charge -2, SMILES [*]OP(=O)([O-])OC[C@H]1O[C@@H](N2C=NC3=C2N=C(NC)NC3=O)[C@H](O)[C@@H]1OP(=O)([O-])O[*]
- S-adenosyl-L-methionine (MNXM1363767; chebi:59789), C15H23N6O5S, charge 1, SMILES C[S+](CC[C@H]([NH3+])C(=O)[O-])C[C@H]1O[C@@H](N2C=NC3=C2N=CN=C3N)[C@H](O)[C@@H]1O

The same reaction in each source database:
- MetaCyc: S-adenosyl-L-methionine + an N2-methylguanine26 in tRNA => S-adenosyl-L-homocysteine + an N2dimethylguanine26 in tRNA + H+

Names: tRNA (guanine(26)-N(2))-dimethyltransferase
EC numbers: 2.1.1.216 (tRNA (guanine(26)-N(2))-dimethyltransferase)
Source identifiers: MetaCyc RXN-12376
MetaNetX MNXR117510
